Ortholog: Chs5-Arf1p-binding protein CHS6/BCH2
KEGG ortholog K19880
Symbol: CHS6, BCH2

Functional classification:
* KEGG Orthology (KO) > Brite Hierarchies > Protein families: genetic information processing > Membrane trafficking
* Membrane trafficking > Exocytosis > Others > Exomer complex

Genes in model organisms:
* Saccharomyces cerevisiae (budding yeast): CHS6, BCH2

References:
* Trautwein M et al. Arf1p, Chs5p and the ChAPs are required for export of specialized cargo from the Golgi. EMBO J 25:943-54 (2006) PMID:16498409
